Participants:
- 1-(1Z-octadecenyl)-sn-glycero-3-phosphoethanolamine [1-(1Z-octadecenyl)-sn-glycero-3-phosphoethanolamine zwitterion]: CHEBI:229972; formula C23H48NO6P, charge 0; SMILES CCCCCCCCCCCCCCCC/C=C\OC[C@@H](O)COP(=O)([O-])OCC[NH3+]
- 1-octadecanoyl-2-(5Z,8Z,11Z,14Z-eicosatetraenoyl)-sn-glycero-3-phosphocholine [1-stearoyl-2-arachidonoyl-sn-glycero-3-phosphocholine]: CHEBI:74965; formula C46H84NO8P, charge 0; SMILES CCCCC/C=C\C/C=C\C/C=C\C/C=C\CCCC(=O)O[C@H](COC(=O)CCCCCCCCCCCCCCCCC)COP(=O)([O-])OCC[N+](C)(C)C
- 1-(1Z-octadecenyl)-2-(5Z,8Z,11Z,14Z- eicosatetraenoyl)-sn-glycero-3-phosphoethanolamine [1-(1Z-octadecenyl)-2-arachidonoyl-sn-glycero-3-phosphoethanolamine zwitterion]: CHEBI:78342; formula C43H78NO7P, charge 0; SMILES CCCCC/C=C\C/C=C\C/C=C\C/C=C\CCCC(=O)O[C@H](CO/C=C\CCCCCCCCCCCCCCCC)COP(=O)([O-])OCC[NH3+]
- 1-octadecanoyl-sn-glycero-3-phosphocholine [1-stearoyl-sn-glycero-3-phosphocholine]: CHEBI:73858; formula C26H54NO7P, charge 0; SMILES CCCCCCCCCCCCCCCCCC(=O)OC[C@@H](O)COP(=O)([O-])OCC[N+](C)(C)C
Reaction SMILES (left to right): CCCCCCCCCCCCCCCC/C=C\OC[C@@H](O)COP(=O)([O-])OCC[NH3+].CCCCC/C=C\C/C=C\C/C=C\C/C=C\CCCC(=O)O[C@H](COC(=O)CCCCCCCCCCCCCCCCC)COP(=O)([O-])OCC[N+](C)(C)C>>CCCCC/C=C\C/C=C\C/C=C\C/C=C\CCCC(=O)O[C@H](CO/C=C\CCCCCCCCCCCCCCCC)COP(=O)([O-])OCC[NH3+].CCCCCCCCCCCCCCCCCC(=O)OC[C@@H](O)COP(=O)([O-])OCC[N+](C)(C)C
Status: approved, chemically balanced.

Enzymes curated in Swiss-Prot (3 proteins, 3 organisms):
- Bos taurus (Bovine): TMEM164, Transmembrane protein 164 (Q5EA91; physiological direction left-to-right; by similarity)
- Homo sapiens (Human): TMEM164, Transmembrane protein 164 (Q5U3C3; physiological direction left-to-right; curator inference; PMID:36782012)
- Mus musculus (Mouse): Tmem164, Transmembrane protein 164 (Q6PHN7; physiological direction left-to-right; by similarity)

Literature: PMID:36782012

These participants make up RHEA:79431: 1-(1Z-octadecenyl)-sn-glycero-3-phosphoethanolamine + 1-octadecanoyl-2-(5Z,8Z,11Z,14Z-eicosatetraenoyl)-sn-glycero-3-phosphocholine = 1-(1Z-octadecenyl)-2-(5Z,8Z,11Z,14Z- eicosatetraenoyl)-sn-glycero-3-phosphoethanolamine + 1-octadecanoyl-sn-glycero-3-phosphocholine
Specific form of: a 1-O-(1Z-alkenyl)-sn-glycero-3-phosphoethanolamine + a 1,2-diacyl-sn-glycero-3-phosphocholine = a 1-O-(1Z-alkenyl)-2-acyl-sn-glycero-3-phosphoethanolamine + a 1-acyl-sn-glycero-3-phosphocholine (RHEA:79435)
